MNXR206200: reaction in the MetaNetX namespace

Reaction: PI(20:4(5Z,8Z,11Z,14Z)/0:0) (MNXM1511865) + R total 2 position (MNXM1563867) = 1-phosphatidyl-1D-myo-inositol(1-) (MNXM1564054) + H2O (WATER)
Not balanced or not checked.

The same reaction in each source database:
- VMH PAILAR_HSPLA2: Water + 1-phosphatidyl-1D-myo-inositol(1-) => h + R total 2 position + 1-Arachidonoylglycerophosphoinositol
